MNXR182456: 4alpha-methyl-cholesta-8-enol 4- monooxygenase

Reaction: 3 NAD(P) (MNXM137) + 4alpha-carboxy-5alpha-cholest-8-ene-3beta-ol (MNXM726071) + 4 H2O (WATER) = 3 NAD(P)H (MNXM162231) + 3 O2 (MNXM735438) + 4alpha-methyl-5alpha-cholest-8-en-3beta-ol (MNXM736087)
Not balanced or not checked.
EC numbers: 1.14.13.72 (Transferred entry: 1.14.18.9)

The same reaction in each source database:
- ModelSEED rxn37751 (4alpha-methyl-cholesta-8-enol 4- monooxygenase; RXN-13710.c): 3 O2 + 2 H+ + 4alpha-methyl-cholesta-8-enol + 3 NADH-P-OR-NOP = 4 H2O + 4alpha-carboxy-5alpha-cholesta-8-en-3beta-ol + 3 NAD-P-OR-NOP
